Protein lipoylation via endogenous pathway in Beutenbergia cavernae (strain ATCC BAA-8 / DSM 12333 / CCUG 43141 / JCM 11478 / NBRC 16432 / NCIMB 13614 / HKI 0122)

Class: Protein modification

Sub-pathway: protein N(6)-(lipoyl)lysine from octanoyl-[acyl-carrier-protein]
Step 2 of 2: Lipoyl synthase, gene lipA (Bcav_1858), UniProt C5C4Y6, EC 2.8.1.8
  [[Fe-S] cluster scaffold protein carrying a second [4Fe-4S](2+) cluster] + N(6)-octanoyl-L-lysyl-[protein] + 2 oxidized [2Fe-2S]-[ferredoxin] + 2 S-adenosyl-L-methionine + 4 H(+) = [[Fe-S] cluster scaffold protein] + N(6)-[(R)-dihydrolipoyl]-L-lysyl-[protein] + 4 Fe(3+) + 2 hydrogen sulfide + 2 5'-deoxyadenosine + 2 L-methionine + 2 reduced [2Fe-2S]-[ferredoxin] [RHEA:16585]
  Cofactors: [4Fe-4S] cluster
  Location: Cytoplasm
  Function: Catalyzes the radical-mediated insertion of two sulfur atoms into the C-6 and C-8 positions of the octanoyl moiety bound to the lipoyl domains of lipoate-dependent enzymes, thereby converting the octanoylated domains into lipoylated derivatives.
  Evidence for the pathway: by sequence model
